Organism: Homo sapiens
EC: 3.4.22.-
Location: Cytoplasmic
General function: Involved in calcium-dependent cysteine-type endopeptidase activity
Specific function: Calcium-regulated non-lysosomal thiol-protease
Domains: Calpain_III (PF01067), Peptidase_C2 (PF00648)

Associated metabolites:
Calcium

Gene Ontology:
Component: intracellular; cell part
Function: cation binding; calcium-dependent cysteine-type endopeptidase activity; cysteine-type endopeptidase activity; endopeptidase activity; peptidase activity, acting on l-amino acid peptides; peptidase activity; calcium ion binding; hydrolase activity; catalytic activity; binding; metal ion binding; ion binding
Process: macromolecule metabolic process; metabolic process; protein metabolic process; proteolysis

References:
PMID 14702039, PMID 15815621, PMID 11675017

Protein: Calpain-14 (gene CAPN14, UniProt A8MX76, HMDBP07543, locus 2p23.1-p21); also called CANP 14, Calcium-activated neutral proteinase 14